Jun dimerization protein 2 (gene JDP2, UniProt Q8WYK2, HMDBP08136, locus 14q24.3)

Organism: Homo sapiens
Location: Nucleus (Probable)
General function: Involved in sequence-specific DNA binding transcription factor activity
Specific function: Component of the AP-1 transcription factor that represses transactivation mediated by the Jun family of proteins. Involved in a variety of transcriptional responses associated with AP-1 such as UV-induced apoptosis, cell differentiation, tumorigenesis and antitumogeneris. Can also function as a repressor by recruiting histone deacetylase 3/HDAC3 to the promoter region of JUN. May control transcription via direct regulation of the modification of histones and the assembly of chromatin
Domains: bZIP_1 (PF00170)

Associated metabolites:
Cyclic AMP

Gene Ontology:
Component: nucleus; intracellular membrane-bounded organelle; membrane-bounded organelle; organelle
Function: binding; protein dimerization activity; sequence-specific dna binding transcription factor activity; protein binding; dna binding; nucleic acid binding; sequence-specific dna binding
Process: regulation of transcription; biological regulation; regulation of biological process; regulation of metabolic process; regulation of macromolecule metabolic process; regulation of gene expression; regulation of transcription, dna-dependent

References:
PMID 15489334, PMID 12508121, PMID 18307971, PMID 12707301, PMID 12903123, PMID 16518400, PMID 16026868